Organism: Clostridium tetani (strain Massachusetts / E88)

Member: Ethanolamine ammonia-lyase small subunit, gene eutC (CTC_02175), UniProt Q892D0, EC 4.3.1.7
  ethanolamine = acetaldehyde + NH4(+) [RHEA:15313]
  Cofactors: adenosylcob(III)alamin
  Location: Bacterial microcompartment
  Function: Catalyzes the deamination of various vicinal amino-alcohols to oxo compounds. Allows this organism to utilize ethanolamine as the sole source of nitrogen and carbon in the presence of external vitamin B12.
  Evidence for the pathway: by sequence model

Pathway: ethanolamine degradation (amine and polyamine degradation) in Clostridium tetani (strain Massachusetts / E88).
